Organism: Pseudomonas aeruginosa PAO1
Location: Cell membrane; Peripheral membrane protein
General function: Involved in iron-sulfur cluster binding
Specific function: The nitrate reductase enzyme complex allows E.coli to use nitrate as an electron acceptor during anaerobic growth. The beta chain is an electron transfer unit containing four cysteine clusters involved in the formation of iron-sulfur centers. Electrons are transferred from the gamma chain to the molybdenum cofactor of the alpha subunit

Reactions
Nitrite + Acceptor + Water <=> Nitrate + Reduced acceptor
Nitrate + cytochrome c nitrite reductase <=> Nitrite + cytochrome c nitrite reductase + Water
Nitrate + 2 Hydrogen ion + "a menaquinol" => Nitrite + Water + "a menaquinone"
Nitrite + acceptor => Nitrate + reduced acceptor
Menaquinones + Hydrogen ion => Menaquinols
Nitrate + Ubiquinols => Nitrite + Water + Ubiquinones
Nitrate + Hydrogen ion + Menaquinols => Nitrite + Water + Menaquinones + Hydrogen ion

Pathways
Microbial metabolism in diverse environments (pae01120); Nitrogen metabolism (pae00910)

Metabolites
Ferricytochrome c; Ferrocytochrome c; Hydrogen ion; Menaquinol 8; Nitrate; Nitrite; Selenate; Selenite; Ubiquinol-8; Ubiquinone-8; Water

Gene Ontology
Component: macromolecular complex; nitrate reductase complex; protein complex
Function: catalytic activity; nitrate reductase activity; oxidoreductase activity; oxidoreductase activity, acting on other nitrogenous compounds as donors
Process: metabolic process; nitrate metabolic process; nitrogen compound metabolic process; oxidation reduction

Protein: Respiratory nitrate reductase 1 beta chain (narH, PA3874); also called Nitrate reductase A subunit beta, Quinol-nitrate oxidoreductase subunit beta